Dimercaprol
Gallus gallus, Comparative Toxicogenomics Database, MeSH D004112

Interactions in context:
- Dimercaprol inhibits the reaction [oxophenylarsine results in increased expression of HMOX1 mRNA] (PMID 11768235)
